Regulon: LexA regulon
Organism: Roseburia intestinalis L1-82
Source: RegPrecise 3
Regulator type: Transcription factor
Regulation mode: repressor
Size: 8 genes in 5 operons
Method: comparative genomics reconstruction; positions are relative to the first gene's start codon
Biological process: SOS response
Effector: DNA damage
Regulator family: LexA
Regulator locus tag: ROSINTL182_00056
Regulog: LexA - Clostridia-3

Regulated operons:
- recA-recX. Site: ACGAACATAAGTTCGC at -29 (score 5.2). Genes: recA (ROSINTL182_02195): Recombination protein A; recX (ROSINTL182_02193): regulatory protein RecX.
- lexA. Site: TCGAACAAATTTTCGG at 13 (score 4.9). Genes: lexA (ROSINTL182_00056): SOS-response repressor and protease LexA (EC 3.4.21.88).
- COG4277-BACPEC_02112. Site: TCGAACATATTTTCGT at -149 (score 5.2). Genes: COG4277 (ROSINTL182_04655): Predicted DNA-binding protein with the Helix-hairpin-helix motif; BACPEC_02112 (ROSINTL182_04656): Uracil-DNA glycosylase, family 1.
- umuC-BACPEC_01776. Site: TCGAACATATTTTCTG at -66 (score 4.9). Genes: umuC (ROSINTL182_03144): DNA polymerase V involved in DNA-repair; BACPEC_01776 (ROSINTL182_03145): hypothetical protein.
- DORFOR_01559. Sites: ACAAACAAATGTTCGC at -81 (score 5.2); GCAAACAGTTGTTCGC at -47 (score 4.6). Genes: DORFOR_01559 (ROSINTL182_04118): hypothetical protein.
